Pathway figure: Outline of p-menthane monoterpene biosynthesis in peppermint glandular trichomes
Paper: Mathematical Modeling-Guided Evaluation of Biochemical, Developmental, Environmental, and Genotypic Determinants of Essential Oil Composition and Yield in Peppermint Leaves. Rigoberto Rios-Estepa, et al. Plant Physiol. 2010 Apr;152(4):2105-2119. PMC2850044, F1

Caption: Outline of p-menthane monoterpene biosynthesis in peppermint glandular trichomes. The following enzymes are involved in this pathway: 1, 1-deoxy-d-xylulose 5-phosphate synthase; 2, 1-deoxy-d-xylulose 5-phosphate reductoisomerase; 3, 2C-methyl-d-erythritol 4-phosphate cytidyltransferase; 4, 4-(cytidine 5′-diphospho)-2C-methyl-d-erythritol kinase; 5, 2C-methyl-d-erythritol 2,4-cyclodiphosphate synthase; 6, (E)-4-hydroxy-3-methyl-but-2-enyl diphosphate synthase; 7, (E)-4-hydroxy-3-methyl-but-2-enyl diphosphate reductase; 8, isopentenyl diphosphate isomerase; 9, geranyl diphosphate synthase; 10, (−)-limonene synthase; 11, (−)-limonene 3-hydroxylase; 12, (−)-trans-isopiperitenol dehydrogenase; 13, (−)-trans-isopiperitenone reductase; 14, (+)-cis-isopulegone isomerase; 15, (+)-menthofuran synthase; 16a, (+)-pulegone reductase [(−)-menthone-forming activity]; 16b, (+)-pulegone reductase [(+)-isomenthone-forming activity]; 17a, (−)-menthone:(−)-menthol reductase [(−)-menthol-forming activity]; 17b, (−)-menthone:(−)-menthol reductase [(+)-neoisomenthol-forming activity]; 18a, (−)-menthone:(+)-neomenthol reductase [(+)-neomenthol-forming activity]; 18b, (−)-menthone:(+)-neomenthol reductase [(+)-isomenthol-forming activity]. The subcellular compartmentation of p-menthane metabolic enzymes is color coded as follows: Cyt (blue), cytosol; ER (orange), endoplasmic reticulum; Lpl (green), leucoplasts; Mit (red), mitochondria. The inhibitory effects of (+)-menthofuran on (+)-pulegone reductase and geranyl diphosphate on isopentenyl diphosphate isomerase are indicated by red arcs with orthogonal red lines. Names of selected metabolites are shown in the colors that are used to indicate the corresponding profiles in .
